Organism: Bos taurus
Type: enzyme
General function: Carbohydrate transport and metabolism
Specific function: Catalyzes the oxidative decarboxylation of 6-phosphogluconate to ribulose 5-phosphate and CO(2), with concomitant reduction of NADP to NADPH.

Pathways:
Carbohydrate degradation; D-ribulose 5-phosphate from D-glucose 6-phosphate (oxidative stage): step 3/3; Pentose Phosphate Pathway (SMP0087246)

Associated metabolites:
NADP; NADPH; D-Ribulose 5-phosphate; 6-Phosphogluconic acid

Protein: 6-phosphogluconate dehydrogenase, decarboxylating (gene PGD, UniProt Q3ZCI4, BMDBP00356)